A human signalling or metabolic network element (an asterisk marks a variant)

Definition
SERPINA1 -| (Plasmin,PLAU)

Steps
Step 1: SERPINA1 inhibits (Plasmin,PLAU).

Metabolites
* Plasmin (C00471)

Genes
* SERPINA1; serpin family A member 1 (GeneID 5265)
* PLAU; plasminogen activator, urokinase (GeneID 5328)

The network described above: Regulation of fibrinolytic system, AAT
KEGG network element N01523, Homo sapiens
Type: Reference

Network maps
* Coagulation cascade (nt06514)

Pathways
* Complement and coagulation cascades (hsa04610)

References
* Yaron JR et al. Fibrinolytic Serine Proteases, Therapeutic Serpins and Inflammation: Fire Dancers and Firestorms. Front Cardiovasc Med 8:648947 (2021) doi:10.3389/fcvm.2021.648947
